Synergistic effect of cell contact injury and TGFB1 in the complex regulation of the SMA promoter
Cell Contact–dependent Regulation of Epithelial–Myofibroblast Transition via the Rho-Rho Kinase-Phospho-Myosin Pathway. Lingzhi Fan, et al. Mol Biol Cell. 2007 Mar;18(3):1083-1097. PMC1805104, F10

The synergistic effect of cell contact injury and TGF-β1 in the complex regulation of the SMA promoter. Contact disassembly activates Rho which, in turn stimulates mDia (1; ) and ROK (2). The former process leads to increased actin polymerization, whereas the latter activates the LIMK/cofilin pathway (2a) and stimulates MLC phosphorylation (2b). The LIMK/cofilin pathway may stabilize F-actin via decreased severing (). Enhanced MLC phosphorylation may contribute to SMA expression by acting through various nonexclusive mechanisms: it might promote actin polymerization/stabilization (i), may directly participate in the nuclear translocation or retention of MRTF (ii), or might be required for the internalization of cell contact components (iii; ). Increased nuclear accumulation of MRTF acts in concert with SRF through the CArG boxes. In addition, contact injury triggers the internalization of β-catenin, which—through yet unidentified mechanisms—potentiates the activation of the SMA promoter (). Finally, TGF-β1 activates a multitude of signaling pathways, which through various transcription factors impact on the TCE and SBE cis elements. TGF-β1 may also contribute to Rho activation; however, this effect in itself is insufficient to provoke long-lasting MLC phosphorylation, which has a permissive effect on the activation of the SMA promoter. The underlined processes or pathways are addressed in the current study. Question marks denote potential mechanisms. The relative contribution of the primary, permissive, and potentiating mechanisms remains to be defined.
